Target: QARS1
Organism: Homo sapiens
Identifier: P47897
Protein name: Glutamine--tRNA ligase

Regulation collected from pathway and interaction resources:
- MAP3K14 (Mitogen-activated protein kinase kinase kinase 14) acts on QARS1 [PhosphoPoint, SPIKE; PMID 14743216, 17145710]
- MAP3K5 (Mitogen-activated protein kinase kinase kinase 5) acts on QARS1 [HPRD, PhosphoPoint; PMID 11096076]
- Binding partners, no direction known: AIMP2 [HINT, IntAct; PMID 21285945, 33961781, 9878398]; ASL [HPRD, SPIKE; PMID 16189514]; CPNE3 [HPRD, SPIKE; PMID 16169070]; DUSP11 [HPRD, SPIKE; PMID 16169070]; LZTS2 [HuRI, IntAct; PMID 25416956, 32296183]; PRRC2A [HPRD, SPIKE; PMID 14667819, 16713569]; RARS1 [HINT, HPRD, Lit-BM-17; PMID 10801842, 25288775, 33961781]; RNF11 [HPRD, HuRI, IntAct, Lit-BM-17, SPIKE; PMID 15231748, 21988832, 32296183, 32814053, 16189514]; SMAD9 [HPRD, SPIKE; PMID 15231748, 16189514]; TRAF2 [HPRD, HuRI, SPIKE; PMID 16189514, 16713569]; TRAF4 [HuRI, IntAct; PMID 25416956, 32296183]; TRIP13 [HuRI, IntAct; PMID 25416956, 32296183]

Intercellular roles and location: intracellular